PPOX
Organism: Homo sapiens
Identifier: P50336
Protein name: Protoporphyrinogen oxidase

Regulation collected from pathway and interaction resources:
GATA1 (Erythroid transcription factor) represses transcription of PPOX [ENCODE-proximal, GEREDB, HOCOMOCO, TRRUST, DoRothEA confidence C; PMID 17364814, 18191920]
FOXP3 (Forkhead box protein P3) regulates transcription of PPOX [HTRIdb; PMID 20554955]
HIF1A (Hypoxia-inducible factor 1-alpha) regulates transcription of PPOX [HTRIdb; PMID 19828020]
Binding partners, no direction known: HAP1 [HPRD, SPIKE; PMID 16169070, 16713569]; IMMT [HPRD, SPIKE; PMID 16169070, 16713569]

Intercellular roles and location: intracellular